Hydroxyapatites
Rattus norvegicus, Comparative Toxicogenomics Database, MeSH D006882

Hydroxyapatites results in increased expression of protein:
- Cycs, Tp53 (PMID 22162110)
- Gpt, Tnf (PMID 25225040)

Hydroxyapatites results in increased phosphorylation of protein:
- Mapk1, Mapk3 (PMID 25225040)

Interactions in context:
- Hydroxyapatites analog inhibits the reaction [nickel chloride results in decreased activity of CAT protein] (PMID 25220231)

Effects on cell and tissue processes:
- Hydroxyapatites results in increased apoptotic process, in Liver, Cell Line (PMID 25225040)
- Hydroxyapatites results in decreased cell population proliferation, in Liver, Cell Line (PMID 25225040)
- Hydroxyapatites results in decreased glutathione biosynthetic process, in Liver (PMID 25225040)
- Hydroxyapatites analog inhibits the reaction [nickel chloride results in decreased glutathione peroxidase activity], in Liver (PMID 25220231)
- Hydroxyapatites analog inhibits the reaction [nickel chloride results in decreased glutathione peroxidase activity], in Kidney (PMID 25220231)
- Hydroxyapatites analog inhibits the reaction [nickel chloride results in decreased glutathione peroxidase activity], in Spleen (PMID 25220231)
- Hydroxyapatites analog inhibits the reaction [nickel chloride results in decreased glutathione peroxidase activity], in Erythrocytes (PMID 25220231)
- Hydroxyapatites results in increased hydrogen peroxide biosynthetic process, in Liver (PMID 25225040)
- Hydroxyapatites results in increased leukocyte migration involved in inflammatory response, in Liver (PMID 25225040)
- Hydroxyapatites analog inhibits the reaction [nickel chloride results in increased lipid catabolic process], in Liver (PMID 25220231)
- Hydroxyapatites analog inhibits the reaction [nickel chloride results in increased lipid catabolic process], in Kidney (PMID 25220231)
- Hydroxyapatites analog inhibits the reaction [nickel chloride results in increased lipid catabolic process], in Spleen (PMID 25220231)
- Hydroxyapatites analog inhibits the reaction [nickel chloride results in increased lipid catabolic process], in Erythrocytes (PMID 25220231)
- Hydroxyapatites analog inhibits the reaction [nickel chloride results in increased lipid catabolic process] (PMID 25560666)
- Hydroxyapatites results in increased lipid catabolic process, in Liver (PMID 25225040)
- Hydroxyapatites results in increased necrotic cell death, in Liver, Cell Line (PMID 25225040)
- Hydroxyapatites results in increased negative regulation of cell population proliferation, in Osteoblasts, Cells, Cultured (PMID 22162110)
- Hydroxyapatites results in increased positive regulation of apoptotic process, in Osteoblasts, Cells, Cultured (PMID 22162110)
- [Phosphates results in increased positive regulation of bone mineralization] which results in increased abundance of Hydroxyapatites, in Mesenchymal Stem Cells, Cells, Cultured (PMID 26111760)
- Hydroxyapatites results in decreased positive regulation of osteoblast differentiation, in Mesenchymal Stem Cells, Cells, Cultured (PMID 26111760)
- Hydroxyapatites analog inhibits the reaction [nickel chloride results in decreased superoxide dismutase activity], in Liver (PMID 25220231)
- Hydroxyapatites analog inhibits the reaction [nickel chloride results in decreased superoxide dismutase activity], in Kidney (PMID 25220231)
- Hydroxyapatites analog inhibits the reaction [nickel chloride results in decreased superoxide dismutase activity], in Spleen (PMID 25220231)
- Hydroxyapatites analog inhibits the reaction [nickel chloride results in decreased superoxide dismutase activity], in Erythrocytes (PMID 25220231)
